Molecular mechanisms related to wine phenolics on the skeletal system
Influence of Wine on Bone Mineral Density. Nathália Dantas Duarte, et al. Nutrients. 2025 Jun;17(12). PMC12196265, F1

Molecular mechanisms related to wine phenolics on the skeletal system. Created with https://www.biorender.com/. Abbreviations: ERK 1/2: extracellular signal-regulated kinase 1/2; p38 MAPK: p38 mitogen-activated protein kinase; Wnt: Wnt signaling pathway; BMP-2: bone morphogenetic protein 2; RANKL: receptor activator of nuclear factor-κB ligand; ROS: reactive oxygen species; TNF–α: tumor necrosis factor alpha; IL–6: interleukin 6
